9,10-phenanthrenequinone
Mus musculus, Comparative Toxicogenomics Database, MeSH C005399

9,10-phenanthrenequinone results in increased expression of protein:
- Ccl11, Il5 (PMID 15669044)

9,10-phenanthrenequinone affects the reduction of protein:
- Akr7a5 (PMID 12604212)

Interactions in context:
- AKR1C20 protein results in increased metabolism of 9,10-phenanthrenequinone (PMID 16508162)

Effects on cell and tissue processes:
- 9,10-phenanthrenequinone results in increased leukocyte migration involved in inflammatory response, in Lung, Neutrophils (PMID 15669044)
- 9,10-phenanthrenequinone results in increased leukocyte migration involved in inflammatory response, in Lung, Eosinophils (PMID 15669044)
